Organism: Schizosaccharomyces pombe (strain 972 / ATCC 24843) (Fission yeast)

Sub-pathway: D-ribose 5-phosphate from beta-D-ribopyranose
Step 2 of 2: Ribokinase, gene rbk1, UniProt O60116, EC 2.7.1.15
  D-ribose + ATP = D-ribose 5-phosphate + ADP + H(+) [RHEA:13697]
  Cofactors: Mg(2+)
  Regulation: Activated by a monovalent cation that binds near, but not in, the active site. The most likely occupant of the site in vivo is potassium. Ion binding induces a conformational change that may alter substrate affinity.
  Location: Cytoplasm. Nucleus
  Function: Catalyzes the phosphorylation of ribose at O-5 in a reaction requiring ATP and magnesium. The resulting D-ribose-5-phosphate can then be used either for sythesis of nucleotides, histidine, and tryptophan, or as a component of the pentose phosphate pathway.
  Evidence for the pathway: by sequence model

Pathway: D-ribose degradation (carbohydrate metabolism) in Schizosaccharomyces pombe (strain 972 / ATCC 24843) (Fission yeast).
